adenosine deaminase (EC 3.5.4.4): catalytic mechanism

Adenosine deaminase (ADA) is the critical enzyme in purine metabolism, which catalyses the irreversible deamination of adenosine and deoxyadenosine to their respective inosine product. It is present in virtually all mammalian cells and has a central role in maintaining immune competence. Genetic deficiency of ADA in humans is associated with severe combined immunodeficiency disease, whereas abnormally high level of ADA is involved in a variety of other diseases including acquired immunodeficiency syndrome (AIDS), tuberculosis, Parkinson's disease, anemia, various lymphomas and leukemias. ADA is therefore regarded as an important therapeutic target and the detailed knowledge of its catalytic mechanism is of high significance in drug design.
Reference protein: Adenosine deaminase, Ada (P03958) of Mus musculus (Mouse)
Reaction: adenosine (CHEBI:16335) + water (CHEBI:15377) => ammonia (CHEBI:16134) + inosine (CHEBI:17596)

Mechanism proposal 1 (rating 3 of 3): ADA catalyses the irreversible hydrolytic deamination of adenosine nucleosides to inosine nucleosides and ammonia. The reaction has two stages: Nucleophilic addition of water to the purine C6-carbon to form a tetrahedral intermediate. Elimination of ammonia from the intermediate.
Step 1. 
References: Inhaled vancomycin-induced allergic reaction in decontamination of respiratory tracts for allogeneic bone marrow transplantation (PMID:9422483); Complexes of Adenosine Deaminase with Two Potent Inhibitors: X-ray Structures in Four Independent Molecules at pH of Maximum Activity†,‡ (PMID:9622483); A theoretical study on the catalytic mechanism of Mus musculus adenosine deaminase (PMID:20575011); Atomic structure of adenosine deaminase complexed with a transition-state analog: understanding catalysis and immunodeficiency mutations. (PMID:1925539); Probing the Functional Role of Two Conserved Active Site Aspartates in Mouse Adenosine Deaminase† (PMID:8672487); Site-Directed Mutagenesis of Histidine 238 in Mouse Adenosine Deaminase: Substitution of Histidine 238 Does Not Impede Hydroxylate Formation†,‡ (PMID:8942668); Site-Directed Mutagenesis of Active Site Glutamate-217 in Mouse Adenosine Deaminase† (PMID:8634299); Enzyme−Substrate Complexes of Adenosine and Cytidine Deaminases: Absence of Accumulation of Water Adducts† (PMID:8664259); Characterization of Hydrogen Bonding in the Complex of Adenosine Deaminase with a Transition State Analogue: A Raman Spectroscopic Study† (PMID:9538015)

Catalytic residues:
- Glu217 (Glu217 in PDB 1a4l chain A, CATH 3.20.20.140): proton shuttle (general acid/base)
- His238 (His238 in PDB 1a4l chain A, CATH 3.20.20.140): proton shuttle (general acid/base)
- His17 (His17 in PDB 1a4l chain A, CATH 3.20.20.140): metal ligand
- Asp295 (Asp295 in PDB 1a4l chain A, CATH 3.20.20.140): metal ligand, steric role
- His15 (His15 in PDB 1a4l chain A, CATH 3.20.20.140): metal ligand
- His214 (His214 in PDB 1a4l chain A, CATH 3.20.20.140): metal ligand
